methanogenesis from dimethylamine

Organisms with evidence: Methanosarcina barkeri
Source: MetaCyc
The source copy stores no step order; order and directions below are inferred from shared metabolites.

Identifier: PWY-5248
Pathway class: Methanogenesis
Part of: superpathway of methanogenesis
Expected taxonomic range: Euryarchaeota

Reactions in order:
1. a [methyl-Co(III) dimethylamine-specific corrinoid protein] + coenzyme M => methyl-CoM + a [Co(I) dimethylamine-specific corrinoid protein] + H+ (EC 2.1.1.247; RXN-8101)
   enzyme: methylated MtbC protein:CoM methyltransferase [Methanosarcina barkeri], encoded by mtbA (O30640)
   follows step 2
2. dimethylamine + a [Co(I) dimethylamine-specific corrinoid protein] + H+ => a [methyl-Co(III) dimethylamine-specific corrinoid protein] + methylamine (EC 2.1.1.249; RXN-8100)
   enzyme: dimethylamine methyltransferase [Methanosarcina barkeri], encoded by mtbB1 (O93661); activated by ATP (allosteric); inhibited by methylamine

Genes (2): mtbA, mtbB1
